tpte (ZFIN:ZDB-GENE-030131-5503)
GO-CAM causal activity model. Organism: Danio rerio.

Annotated activities:
- tpte acts causally upstream of or within phosphatidylinositol dephosphorylation [PMID 18375390]
- tpte has monoatomic ion channel activity [PMID 22396523]
- tpte has phosphatidylinositol-3,4,5-trisphosphate 3-phosphatase activity [PMID 18375390]